Organism: Shigella dysenteriae serotype 1 (strain Sd197)

Sub-pathway: L-histidine from 5-phospho-alpha-D-ribose 1-diphosphate
Step 1 of 9: ATP phosphoribosyltransferase, gene hisG (SDY_2222), UniProt Q32EE8, EC 2.4.2.17
  1-(5-phospho-beta-D-ribosyl)-ATP + diphosphate = 5-phospho-alpha-D-ribose 1-diphosphate + ATP [RHEA:18473]
  Cofactors: Mg(2+)
  Regulation: Feedback inhibited by histidine.
  Location: Cytoplasm
  Function: Catalyzes the condensation of ATP and 5-phosphoribose 1-diphosphate to form N'-(5'-phosphoribosyl)-ATP (PR-ATP). Has a crucial role in the pathway because the rate of histidine biosynthesis seems to be controlled primarily by regulation of HisG enzymatic activity.
  Evidence for the pathway: by sequence model
Step 4 of 9: 1-(5-phosphoribosyl)-5-[(5-phosphoribosylamino)methylideneamino] imidazole-4-carboxamide isomerase, gene hisA (SDY_2217), UniProt Q32EF3, EC 5.3.1.16
  1-(5-phospho-beta-D-ribosyl)-5-[(5-phospho-beta-D-ribosylamino)methylideneamino]imidazole-4-carboxamide = 5-[(5-phospho-1-deoxy-D-ribulos-1-ylimino)methylamino]-1-(5-phospho-beta-D-ribosyl)imidazole-4-carboxamide [RHEA:15469]
  Location: Cytoplasm
  Evidence for the pathway: by sequence model
Step 5 of 9: Imidazole glycerol phosphate synthase subunit HisF, gene hisF (SDY_2216), UniProt Q32EF4, EC 4.3.2.10
  5-[(5-phospho-1-deoxy-D-ribulos-1-ylimino)methylamino]-1-(5-phospho-beta-D-ribosyl)imidazole-4-carboxamide + L-glutamine = D-erythro-1-(imidazol-4-yl)glycerol 3-phosphate + 5-amino-1-(5-phospho-beta-D-ribosyl)imidazole-4-carboxamide + L-glutamate + H(+) [RHEA:24793]
  Location: Cytoplasm
  Function: IGPS catalyzes the conversion of PRFAR and glutamine to IGP, AICAR and glutamate. The HisF subunit catalyzes the cyclization activity that produces IGP and AICAR from PRFAR using the ammonia provided by the HisH subunit.
  Evidence for the pathway: by sequence model
Step 5 of 9: Imidazole glycerol phosphate synthase subunit HisH, gene hisH (SDY_2218), UniProt Q32EF2, EC 4.3.2.10, 3.5.1.2
  5-[(5-phospho-1-deoxy-D-ribulos-1-ylimino)methylamino]-1-(5-phospho-beta-D-ribosyl)imidazole-4-carboxamide + L-glutamine = D-erythro-1-(imidazol-4-yl)glycerol 3-phosphate + 5-amino-1-(5-phospho-beta-D-ribosyl)imidazole-4-carboxamide + L-glutamate + H(+) [RHEA:24793]
  L-glutamine + H2O = L-glutamate + NH4(+) [RHEA:15889]
  Location: Cytoplasm
  Evidence for the pathway: by sequence model
Step 7 of 9: Histidinol-phosphate aminotransferase, gene hisC (SDY_2220), UniProt Q32EF0, EC 2.6.1.9
  L-histidinol phosphate + 2-oxoglutarate = 3-(imidazol-4-yl)-2-oxopropyl phosphate + L-glutamate [RHEA:23744]
  Cofactors: pyridoxal 5'-phosphate
  Evidence for the pathway: by sequence model
Step 9 of 9: Histidinol dehydrogenase, gene hisD (SDY_2221), UniProt Q32EE9, EC 1.1.1.23
  L-histidinol + 2 NAD(+) + H2O = L-histidine + 2 NADH + 3 H(+) [RHEA:20641]
  Cofactors: Zn(2+)
  Function: Catalyzes the sequential NAD-dependent oxidations of L-histidinol to L-histidinaldehyde and then to L-histidine.
  Evidence for the pathway: by sequence model

Pathway: L-histidine biosynthesis (amino-acid biosynthesis) in Shigella dysenteriae serotype 1 (strain Sd197).
